UDP-D-glucose + D-Galactose 1-phosphate = D-Glucose 1-phosphate + UDP-D-galactose ( Galactose metabolism )
Source: INOH, through Pathway Commons. Organism: Homo sapiens.
Genes (1): GALT
Small molecules (4): UDP-D-galactose; UDP-D-glucose; alpha-D-galactose 1-phosphate; alpha-D-glucose 1-phosphate
These relations were computed from reaction records, so a cited paper may support only one of the underlying steps. Where INOH names a whole class, such as kinases, every member is listed, tested or not.

Binary relations derived from the pathway's reactions:
Each of UDP-D-glucose, UDP-D-galactose, alpha-D-glucose 1-phosphate is consumed under control of GALT.
alpha-D-galactose 1-phosphate is consumed under control of GALT [PMID 1897530, 2011574, 8198125, 8551426, 23583749].
Each of UDP-D-glucose, alpha-D-galactose 1-phosphate is used to produce UDP-D-galactose, alpha-D-glucose 1-phosphate.
Each of UDP-D-galactose, alpha-D-glucose 1-phosphate is used to produce UDP-D-glucose, alpha-D-galactose 1-phosphate.
GALT controls production of UDP-D-galactose, UDP-D-glucose, alpha-D-galactose 1-phosphate, alpha-D-glucose 1-phosphate.
UDP-D-glucose reacts with alpha-D-galactose 1-phosphate.
UDP-D-galactose reacts with alpha-D-glucose 1-phosphate.